Pathway figure: Pathophysiological mechanisms of secondary injury after spinal cord injury and the related targets of HBOT
Paper: Application of hyperbaric oxygen therapy in the treatment of spinal cord injury: insights from preclinical to clinical evidence. Songyang Peng, et al. Med Gas Res. 2026;16(1). PMC12318580, F2
Automatic matches of the figure's words to Homo sapiens gene names (unchecked): AGER, MOK, NFKB1, RELA, RELB, REL, NFKB2, HMGB1, TNF, CASP1, CASP2, CASP4, CASP5, CASP6, CASP8, CASP9, CASP10, CASP12, CASP14, CASP3, CASP7, SOD1, SOD2, SOD3, CAT, CRAT

Caption: Pathophysiological mechanisms of secondary injury after spinal cord injury and the related targets of HBOT.(1) Macrophages release the proinflammatory cytokine TNFα and activate NFκB, further activating HMGB1 and the M1 phenotype, thereby inducing neuroinflammation. (2) Neurons release large amounts of Ca2+ from the endoplasmic reticulum, activating the caspase pathway and leading to apoptosis. (3) Following spinal cord injury, a large amount of reactive oxygen species (O–, OH–, and NO–) are released, causing lipid peroxidation reactions. Created with Microsoft PowerPoint 2010. CAT: Catalase; GAH-Px: glutathione peroxidase; HBOT: hyperbaric oxygen therapy; HMGB1: high mobility group box 1; NFκB: nuclear factor kappa B; NO: nitric oxide; RAGE: receptor for advanced glycosylation end products; SOD: superoxide dismutase; TNFα: tumor necrosis factor-α
